Organism: Homo sapiens

Ligands in cell-cell communication lists:
- L-Glutamic acid: listed by MetaLinksDB; metabolite binding; score 958
- L-trans-alpha-Amino-2-carboxycyclopropaneacetic acid: listed by MetaLinksDB; metabolite binding; score 283

Receptor: TAS1R1
Protein name: Taste receptor type 1 member 1